phthiocerol/phenolphthiocerol synthesis type-I polyketide synthase E
KEGG ortholog K12444
Symbol: ppsE
EC: 2.3.1.292

Functional classification
  KEGG Orthology (KO) > Brite Hierarchies > Protein families: metabolism > Lipid biosynthesis proteins
  KEGG Orthology (KO) > Brite Hierarchies > Protein families: metabolism > Polyketide biosynthesis proteins
  Enzymes > 2. Transferases > 2.3  Acyltransferases > 2.3.1  Transferring groups other than aminoacyl groups > 2.3.1.292  (phenol)carboxyphthiodiolenone synthase
  Lipid biosynthesis proteins > Polyketide synthase > Modular PKS
  Polyketide biosynthesis proteins > Polyketide synthase (PKS) > Modular type I PKS > cis-AT PKS > Phthiocerol / Phenolphthiocerol PKS

Genes in model organisms
  Mycobacterium tuberculosis H37Rv: ppsE

Cross-references
  COG: COG3321

References
  Trivedi OA et al. Dissecting the mechanism and assembly of a complex virulence mycobacterial lipid. Mol Cell 17:631-43 (2005) PMID:15749014
  Rao A and Ranganathan A. Interaction studies on proteins encoded by the phthiocerol dimycocerosate locus of Mycobacterium tuberculosis. Mol Genet Genomics 272:571-9 (2004) PMID:15668773
